Thiamine diphosphate biosynthesis in Escherichia coli O157:H7

Class: Cofactor biosynthesis

Member: Phosphomethylpyrimidine synthase, gene thiC (Z5569), UniProt Q8X6X9, EC 4.1.99.17
  5-amino-1-(5-phospho-beta-D-ribosyl)imidazole + S-adenosyl-L-methionine = 4-amino-2-methyl-5-(phosphooxymethyl)pyrimidine + CO + 5'-deoxyadenosine + formate + L-methionine + 3 H(+) [RHEA:24840]
  Cofactors: [4Fe-4S] cluster
  Evidence for the pathway: by sequence model
Member: Thiazole synthase, gene thiG (Z5565), UniProt P58263, EC 2.8.1.10
  [ThiS sulfur-carrier protein]-C-terminal-Gly-aminoethanethioate + 2-iminoacetate + 1-deoxy-D-xylulose 5-phosphate = [ThiS sulfur-carrier protein]-C-terminal Gly-Gly + 2-[(2R,5Z)-2-carboxy-4-methylthiazol-5(2H)-ylidene]ethyl phosphate + 2 H2O + H(+) [RHEA:26297]
  Location: Cytoplasm
  Evidence for the pathway: by sequence model
Member: tRNA sulfurtransferase, gene thiI (Z0526), UniProt Q8XE74, EC 2.8.1.4
  [ThiI sulfur-carrier protein]-S-sulfanyl-L-cysteine + a uridine in tRNA + 2 reduced [2Fe-2S]-[ferredoxin] + ATP + H(+) = [ThiI sulfur-carrier protein]-L-cysteine + a 4-thiouridine in tRNA + 2 oxidized [2Fe-2S]-[ferredoxin] + AMP + diphosphate [RHEA:24176]
  [ThiS sulfur-carrier protein]-C-terminal Gly-Gly-AMP + S-sulfanyl-L-cysteinyl-[cysteine desulfurase] + AH2 = [ThiS sulfur-carrier protein]-C-terminal-Gly-aminoethanethioate + L-cysteinyl-[cysteine desulfurase] + A + AMP + 2 H(+) [RHEA:43340]
  Location: Cytoplasm
  Function: Catalyzes the ATP-dependent transfer of a sulfur to tRNA to produce 4-thiouridine in position 8 of tRNAs, which functions as a near-UV photosensor. Also catalyzes the transfer of sulfur to the sulfur carrier protein ThiS, forming ThiS-thiocarboxylate. This is a step in the synthesis of thiazole, in the thiamine biosynthesis pathway. The sulfur is donated as persulfide by IscS.
  Evidence for the pathway: by sequence model

Sub-pathway: 4-methyl-5-(2-phosphoethyl)-thiazole from 5-(2-hydroxyethyl)-4-methylthiazole
Step 1 of 1: Hydroxyethylthiazole kinase, gene thiM (Z3268), UniProt Q8X7G3, EC 2.7.1.50
  5-(2-hydroxyethyl)-4-methylthiazole + ATP = 4-methyl-5-(2-phosphooxyethyl)-thiazole + ADP + H(+) [RHEA:24212]
  Cofactors: Mg(2+)
  Function: Catalyzes the phosphorylation of the hydroxyl group of 4-methyl-5-beta-hydroxyethylthiazole (THZ).
  Evidence for the pathway: by sequence model

Sub-pathway: thiamine phosphate from 4-amino-2-methyl-5-diphosphomethylpyrimidine and 4-methyl-5-(2-phosphoethyl)-thiazole
Step 1 of 1: Thiamine-phosphate synthase, gene thiE (Z5568), UniProt Q8X6Y0, EC 2.5.1.3
  2-[(2R,5Z)-2-carboxy-4-methylthiazol-5(2H)-ylidene]ethyl phosphate + 4-amino-2-methyl-5-(diphosphooxymethyl)pyrimidine + 2 H(+) = thiamine phosphate + CO2 + diphosphate [RHEA:47844]
  2-(2-carboxy-4-methylthiazol-5-yl)ethyl phosphate + 4-amino-2-methyl-5-(diphosphooxymethyl)pyrimidine + 2 H(+) = thiamine phosphate + CO2 + diphosphate [RHEA:47848]
  4-methyl-5-(2-phosphooxyethyl)-thiazole + 4-amino-2-methyl-5-(diphosphooxymethyl)pyrimidine + H(+) = thiamine phosphate + diphosphate [RHEA:22328]
  Cofactors: Mg(2+)
  Evidence for the pathway: by sequence model

Sub-pathway: thiamine phosphate from thiamine
Step 1 of 1: Thiamine kinase, gene thiK (Z1745), UniProt Q8X8G6, EC 2.7.1.89
  thiamine + ATP => thiamine phosphate + ADP + H(+) [RHEA:12012]
  Evidence for the pathway: by sequence model

Sub-pathway: thiamine diphosphate from thiamine phosphate
Step 1 of 1: Thiamine-monophosphate kinase, gene thiL (Z0519), UniProt Q8XE87, EC 2.7.4.16
  thiamine phosphate + ATP = thiamine diphosphate + ADP [RHEA:15913]
  Function: Catalyzes the ATP-dependent phosphorylation of thiamine-monophosphate (TMP) to form thiamine-pyrophosphate (TPP), the active form of vitamin B1.
  Evidence for the pathway: by sequence model
